Model of HOG signaling pathway response during the long-term  hypersaline adaptation in the extremely halophilic H
Adaptation of extremely halotolerant black yeast Hortaea  werneckii to increased osmolarity: a molecular perspective at a  glance. A. Plemenitaš, et al. Stud Mycol. 2008;61:67-75. PMC2610308, Fig. 1

The model of HOG signaling pathway response during the long-term hypersaline adaptation in the extremely halophilic H. werneckii. Hyperosmotic conditions (4.5 M NaCl) activate the plasma membrane localised osmosensor of the pathway. However, unlike in S. cerevisiae, HwSho1 is most likely localised on an inner cell membrane. The Sln1-Ypd1-Ssk1 phosphorelay is much more complex, with an input from at least one more histidine kinase (HwHhk7) and with a questionable role of Sln1 homologue. The signals from both pathways converge at the level of Pbs2 MAPKK homologues (HwPbs2A, HwPbs2B1, and HwPbs2B2). HwPbs2 isoforms putatively activate the HwHog1, a key MAP kinase of the pathway. Upon phosphorylation and translocation into the nucleus, the phosphorylated HwHog1 associates with the chromatin of osmoresponsive genes and thereby promotes (or represses; underlined genes) the transcription, either by recruitment and/or activation of transcriptional factors or by direct association with the RNA polymerase II (RNAPol II), or both. The protein products of HwHog1-interracting osmoresponsive genes belonging to indicated functional groups contribute to the crucial metabolic changes required for successful adaptation to the severe osmotic environment. Although H. werneckii has roughly retained the structure of the HOG pathway, it has also developed many distinctive features. The identified components of the H. werneckii HOG pathway are shown in dark grey, the evolutionary highly conserved components are shown in light grey, the known components of the S. cerevisiae HOG pathway are colorless. HwHog1 responsive genes are: HwAGP1, amino acid permease; HwATP1, ATPase alpha-subunit; HwATP2, ATPase beta-subunit; HwATP3, ATPase gamma-subunit; HwBMH1, 14-3-3 protein; HwCIT1, citrate synthase; HwCYT1, cytochrome c1; HwDBP2, RNA helicase; HwECM33, extracellular matrix protein 33; HwEFT2, translation elongation factor 2 (eEF-2); HwELF1, transcription elongation factor; HwERV25, p24 component of the COPII-coated vesicles; HwFAS1, fatty-acid synthase acyl-carrier protein; HwFRE7, ferric-chelate reductase 7; HwGDH1, glutamate dehydrogenase; HwGPD1A, glycerol-3-phosphate dehydrogenase A; HwGUT2, FAD-dependent glycerol-3-phosphate dehydrogenase; HwIRE1, protein kinase/endoribonuclease; HwKAR2, endoplasmic reticulum luminal chaperone; HwKGD2, dihydrolipoamide succinyltransferase; HwMET17, cystein synthase, HwMET6, methionine synthase; HwNUC1, mitochondrial nuclease; HwOPI3, unsaturated phospholipid methyltransferase; HwPDI1, protein disulphide isomerase; HwPGK1, 3-phosphoglycerate kinase; HwPMA2, plasma membrane proton-exporting ATPase; HwPUF1, pumilio-family RNA-binding domain protein; HwRPL6A, 60S ribosomal protein 6A; HwRPN2, 26S proteasome regulatory subunit; HwSHY1, mitochondrial inner membrane protein chaperone; HwSTT3, oligosaccharyltransferase catalytic subunit; SOL11, mannose-P-dolichol utilization defect 1 protein; SOL13, opsin 1; SOL16, senescence-associated protein; SOL23, hyperosmolarity-induced mRNA 23; SOL28, hyperosmolarity-induced mRNA 28.

Candidate Homo sapiens genes, from OCR of the figure and alias matching: MAP2K4, MAPK14, MAPK12, MAP2K7, MAPK10, MAPK1, BUB1B, MAP2K3, MAP2K6, MAP2K5, MAPK13, MAPK11, MAPK3, MAPK8, MAPK9
